Escherichia coli K-12 MG1655: enzymatic reactions outside pathways, EC 3.4

Source: EcoCyc

Reactions:
- peptidoglycan tripeptide-Lpp crosslink + H2O => a murein lipoprotein + a peptidoglycan internal segment with (L-alanyl-gamma-D-glutamyl-meso-2,6-diaminopimelate) tripeptide (EC 3.4; RXN-22575; location: periplasm)
   enzyme: peptidoglycan meso-diaminopimelic acid protein amidase, encoded by dpaA (b0224); inhibited by Cu2+; evidence: experimental, PMID 33947763, 33941679
- microcin B17 precursor peptide containing azole residues + H2O => microcin B17 + a peptide (EC 3.4.24; RXN-21204)
   enzyme: microcin B17 precursor protease, encoded by tldE (b4235) + tldD (b3244); cofactors: Fe2+, Zn2+; evidence: experimental, PMID 12029038, 28943336. Note: Both iron- and zinc-bound TldD enables catalytic activity of the enzyme [PMID 28943336].
- a PepB aminopeptidase substrate + H2O => a standard α amino acid + a peptide (EC 3.4.11.23; RXN0-5204)
   enzyme: aminopeptidase, encoded by pepB (b2523); activated by Mn2+, Ni2+; inhibited by o-phenanthroline, EDTA (noncompetitive); evidence: experimental, PMID 11515538, 20350528
- a peptide with an N-terminal Xaa-L-proline + H2O => a standard α amino acid + a peptide with an N-terminal L-proline + H+ (EC 3.4.11.9, 3.4.11.1; 3.4.11.1-RXN)
   enzyme: aminopeptidase, encoded by pepA (b4260); cofactors: Zn2+; activated by hydrogen carbonate; evidence: experimental, PMID 8057849
- H2O + a protein => 2 peptide + 2 H+ (EC 3.4.21.107; 3.4.21.107-RXN; location: periplasmic space (sensu Gram-negative Bacteria))
   enzyme: β-barrel assembly-enhancing protease, encoded by bepA (b2494); evidence: computational, experimental, PMID 24003122, 22491786
   enzyme: periplasmic serine endoprotease DegP, encoded by degP (b0161); evidence: experimental, PMID 6347072, 10600391, 18505836
- a peptide with a leader sequence + H2O => a peptide + a leader sequence (EC 3.4.21.89; 3.4.21.89-RXN)
   enzyme: leader peptidase, encoded by lepB (b2568); Km a peptide with a leader sequence 16.5 µM; kcat a peptide with a leader sequence 8.73 /s; evidence: experimental, PMID 2999144, 343108, 6995457
- a peptide with N-terminal L-methionine + H2O => L-methionine + a peptide (EC 3.4.11.18; 3.4.11.18-RXN)
   enzyme: methionine aminopeptidase, encoded by map (b0168); cofactors: Fe2+; inhibited by N-(quinolin-8-yl)methanesulfonamide, 5-iodopentaphosphonate (irreversible), 2-hydroxypropyl-β-cyclodextrin, fumagillin (irreversible), thiabendazole; Km a peptide with N-terminal L-methionine 196 µM; evidence: experimental, PMID 3027045, 10419973, 10460163, 12755633, 18855426, 18952013, 19019076, 20521764, 21402755, 22112844, 22085501, 25450177. Note: The enzyme was originally isolated with a Co2+ cofactor [PMID 3027045]. Mn2+ can serve as the metal cofactor in vitro [PMID 12390038].
- a protein + 2 H2O + ATP => 2 peptide + ADP + phosphate + 3 H+ (EC 3.4.21.53; 3.4.21.53-RXN)
   enzyme: serine protease, encoded by lon (b0439); inhibited by ADP, a cardiolipin, diisopropyl fluorophosphate; evidence: experimental, PMID 6458036. Note: This is a serine protease activity with chymotrypsin-like specificity [PMID 6458036, 3900067, 14665623]. Peptide hydrolysis is ATP independent in vitro, but protein degradation is ATP dependent, requiring 2 ATP per peptide bond hydrolyzed [PMID 2948950].  dATP, CTP and UTP were utilized less efficiently than ATP [PMID 6214787]. Ca2+-ATP was less efficient than Mg2+-ATP [PMID 7040380].
- H2O + a protein => 2 peptide + 2 H+ (EC 3.4.21; RXN0-5103)
   enzyme: ATP-dependent HslVU protease, encoded by hslV (b3932) + hslU (b3931); evidence: experimental, PMID 20837023, 15037245
- diacetyl-L-lys-D-ala-D-ala + H2O <=> Nα,Nε-diacetyl-lysyl-D-alanine + D-alanine (EC 3.4.16.4; RXN-19249; location: periplasmic space (sensu Gram-negative Bacteria))
   enzyme: D-alanyl-D-alanine carboxypeptidase, encoded by dacC (b0839); Km diacetyl-L-lys-D-ala-D-ala 1280 µM; kcat diacetyl-L-lys-D-ala-D-ala 0.56 /s; evidence: experimental, PMID 7002918, 6363404, 20015336. Note: Kinetic constants reported in [PMID 20015336] were obtained for a soluble, truncated species of PBP6
   enzyme: D-alanyl-D-alanine carboxypeptidase, encoded by dacA (b0632); inhibited by p-hydroxymercuribenzoate, formaldehyde, p-chloromercuribenzoate, N-ethylmaleimide; Km diacetyl-L-lys-D-ala-D-ala 17000 µM, diacetyl-L-lys-D-ala-D-ala 8980 µM, diacetyl-L-lys-D-ala-D-ala 14000 µM, diacetyl-L-lys-D-ala-D-ala 14300 µM; kcat diacetyl-L-lys-D-ala-D-ala 2016 /s, diacetyl-L-lys-D-ala-D-ala 2.7 /s; evidence: experimental, PMID 1391. Note: pH optima and inhibition results reported in [PMID 12044907] and kinetic constants reported in [PMID 1740130, 20015336, 20545860] were obtained using a truncated, soluble form of PBP5 which lacks the C-terminal membrane anchor.
   enzyme: D-alanyl-D-alanine carboxypeptidase, encoded by dacD (b2010); Km diacetyl-L-lys-D-ala-D-ala 1.57 µM; kcat diacetyl-L-lys-D-ala-D-ala 1.57 /s; evidence: experimental, PMID 27329754, 22978571. Note: Kinetic parameters reported in [PMID 27329754] were obtained using the purifed enzyme (residues 22-388) assayed at pH 5.0. At pH 7.5 Km for the substrate diacetyl-lysyl-D-alanyl-D-alanine = 28.6 mM; Vmax = 1.35 µmol/min/mg and kcat = 0.93 s^-1.  [PMID 22978571] also report kinetic parameters for this substrate using a purified truncated species of DacD (lacking the membrane anchor) assayed at pH 8.5: Km = 4.7 mM and kcat = 0.25 s^-1
- a peptidoglycan internal segment with (L-alanyl-gamma-D-glutamyl-meso-2,6-diaminopimeloyl-D-glycine) tetrapeptide + H2O => a peptidoglycan internal segment with (L-alanyl-gamma-D-glutamyl-meso-2,6-diaminopimelate) tripeptide + glycine (EC 3.4; RXN-22576; location: periplasm)
   enzyme: glycine carboxypeptidase, encoded by dpaA (b0224); evidence: experimental, PMID 33947763, 33941679
- a protein-N-ubiquityl-lysine + H2O => a [protein]-L-lysine + a [ubiquitin] C-terminal glycine (EC 3.4.19.12; 3.4.19.12-RXN)
   enzyme: deubiquitinase, encoded by elaD (b2269); evidence: experimental, PMID 17440617
- a protein + H2O => 2 peptide + 2 H+ (EC 3.4.11; RXN0-5195)
   enzyme: alanyl aminopeptidase, encoded by pepN (b0932); evidence: experimental, PMID 1271, 14663077
- glutathione + H2O => L-cysteinyl-glycine + L-glutamate (EC 3.4.19.13; RXN-12618; location: periplasmic space (sensu Gram-negative Bacteria))
   enzyme: glutathione hydrolase, encoded by ggt (b3447); Km glutathione 29 µM; evidence: experimental, PMID 2877974
- a dipeptide with proline at the C-terminal + H2O => L-proline + a standard α amino acid (EC 3.4.13.9; 3.4.13.9-RXN)
   enzyme: Xaa-Pro dipeptidase, encoded by pepQ (b3847); cofactors: Mn2+; evidence: experimental, PMID 15313226, 25354344. Note: The pepQ gene for overexpression of this enzyme was cloned from E. coli BL21 (DE3) [PMID 15313226]. The protein sequence is identical to that of E. coli K-12 MG1655.   Kinetic constants for a variety of Xaa-Pro dipeptide substrates were measured. The kcat for hydrolysis of Met-Pro is 109 s^-1. The enzyme has some activity towards organophosphate triesters and organophosphonate diesters [PMID 15313226].  Both Co2+ and Mg2+ can substitute for Mn2+, leading to approximately half of the activity observed with Mn2+ as the metal cofactor [PMID 25354344].
- β-aspartyl dipeptide + H2O => L-aspartate + a standard α amino acid (EC 3.4.19.5; RXN0-3241)
   enzyme: isoaspartyl dipeptide hydrolase, encoded by iaaA (b0828); Km β-aspartyl dipeptide 120 µM; evidence: experimental, PMID 11988085, 15265041. Note: Kinetic constants for a variety of isoaspartyl dipeptide substrates have been measured [PMID 11988085].
   enzyme: isoaspartyl dipeptidase, encoded by iadA (b4328); cofactors: Zn2+; Km β-aspartyl dipeptide 230 µM; evidence: experimental, PMID 7876157, 15882050, 16289685. Note: Initial purification of the enzyme was reported from E. coli B [PMID 4880759].  Substrate specificity has been investigated; the enzyme acts primarily on a subset of isoaspartyl dipeptides [PMID 7876157, 15882050].
- L-cysteinyl-glycine + H2O => L-cysteine + glycine (EC 3.4.13.18; RXN-6622)
   enzyme: cysteinylglycine dipeptidase, encoded by pepD (b0237), pepN (b0932), pepA (b4260); evidence: experimental, PMID 11157967
   enzyme: cysteinylglycine dipeptidase, encoded by pepB (b2523); activated by Mn2+, Ni2+; inhibited by EDTA; Km L-leucyl-glycine 13500 µM, L-cysteinyl-glycine 7800 µM; kcat L-leucyl-glycine 110.5 /s, L-cysteinyl-glycine 178.333 /s; evidence: experimental, PMID 11157967, 11515538
- H2O + an oligopeptide => 2 peptide (EC 3.4.24.70; 3.4.24.70-RXN)
   enzyme: oligopeptidase, encoded by prlC (b3498); evidence: experimental, PMID 1336454, 7691339
- peptidoglycan DAP-DAP crosslink + H2O => a peptidoglycan internal segment with (L-alanyl-gamma-D-glutamyl-meso-2,6-diaminopimelate) tripeptide + a peptidoglycan internal segment with (L-alanyl-gamma-D-glutamyl-meso-2,6-diaminopimeloyl-D-alanine) tetrapeptide (EC 3.4; RXN0-5407; location: periplasmic space (sensu Gram-negative Bacteria))
   enzyme: peptidoglycan LD endopeptidase, encoded by mepS (b2175); evidence: experimental, PMID 34382698
   enzyme: peptidoglycan L,D-endopeptidase, encoded by mepM (b1856), mepH (b1655); evidence: experimental, PMID 34382698
   enzyme: peptidoglycan LD-endopeptidase, encoded by mepA (b2328); evidence: experimental, PMID 1369491
   enzyme: peptidoglycan L,D-endopeptidase, encoded by mepK (b0926); evidence: experimental, PMID 30940749
- a dipeptide + H2O => 2 standard α amino acid (EC 3.4.13.18; 3.4.13.18-RXN)
   enzyme: nonspecific dipeptidase, encoded by pepD (b0237); activated by Zn2+, Co2+; evidence: experimental, PMID 7988883, 3540199
- an aminopeptidase substrate + H2O => a standard α amino acid + a peptide (EC 3.4.11; RXN0-5052)
   enzyme: aminopeptidase, encoded by mtfA (b1976); evidence: experimental, PMID 22178967
   enzyme: aminopeptidase, encoded by ypdF (b2385); cofactors: Mn2+, Ni2+, Co2+; Km L-methionyl-L-alanyl-L-alanine tripeptide 230 µM, L-methionyl-L-prolyl-L-alanine tripeptide 3000 µM, L-methionyl-L-proline dipeptide 7900 µM; kcat L-methionyl-L-alanyl-L-alanine tripeptide 1.5 /s, L-methionyl-L-prolyl-L-alanine tripeptide 28 /s, L-methionyl-L-proline dipeptide 33 /s; evidence: experimental, PMID 15901689, 30536999
- a protein + H2O => 2 peptide + 2 H+ (EC 3.4.21; RXN0-3182; location: periplasmic space (sensu Gram-negative Bacteria))
   enzyme: serine endoprotease, encoded by degS (b3235); evidence: experimental, PMID 10500101, 12183368, 12183369
   enzyme: serine endoprotease, encoded by degQ (b3234); evidence: experimental, PMID 8576051
- a protein + ATP + 2 H2O => 2 peptide + ADP + phosphate + 3 H+ (EC 3.4.21.92; 3.4.21.92-RXN)
   enzyme: ATP-dependent Clp protease, encoded by clpX (b0438) + clpA (b0882) + clpP (b0437); evidence: experimental, PMID 15037252
   enzyme: ATP-dependent Clp protease, encoded by clpA (b0882) + clpP (b0437); evidence: experimental, PMID 3049606. Note: ClpAP hydrolyzes proteins to small peptides in the presence of ATP and Mg2+. α-Casein can serve as an assay substrate [PMID 16229481].
   enzyme: serine protease, encoded by clpP (b0437); inhibited by diisopropyl fluorophosphate; evidence: experimental, PMID 8407953
   enzyme: protease, encoded by clpX (b0438) + clpP (b0437); evidence: experimental, PMID 8226769
- a peptide with an N-terminal L-alanine + H2O => L-alanine + a peptide (EC 3.4.11.14, 3.4.11.2; 3.4.11.2-RXN)
   enzyme: alanyl aminopeptidase, encoded by pepN (b0932); evidence: experimental, PMID 1271, 14663077
- a protein + 2 H2O + ATP => 2 peptide + ADP + phosphate + 3 H+ (EC 3.4.24; RXN-21299)
   enzyme: ATP-dependent zinc metalloendoprotease, encoded by ftsH (b3178) + hflK (b4174) + hflC (b4175); cofactors: Zn2+; inhibited by N-ethylmaleimide, vanadate; evidence: experimental, PMID 15037246, 7724592, 7781608, 7753838, 8980112
- an oligopeptide + H2O => 2 peptide (EC 3.4.21.83; 3.4.21.83-RXN)
   enzyme: oligopeptidase, encoded by ptrB (b1845); inhibited by Protamines (competitive); Km an oligopeptide 250 µM; kcat an oligopeptide 0.024 /s; evidence: experimental, PMID 374683, 1769955, 9223183, 15948139. Note: Protease II was initially purified from E. coli B [PMID 240839, 776612, 342237].
- L-alanyl-γ-D-glutamyl-L-lysyl-D-alanyl-D-alanine + H2O <=> L-alanyl-γ-D-glutamyl-L-lysyl-D-alanine + D-alanine (EC 3.4.16.4; RXN-19253; location: periplasmic space (sensu Gram-negative Bacteria))
   enzyme: D-alanyl-D-alanine carboxypeptidase, encoded by dacD (b2010); Km L-alanyl-γ-D-glutamyl-L-lysyl-D-alanyl-D-alanine 2.95 µM; kcat L-alanyl-γ-D-glutamyl-L-lysyl-D-alanyl-D-alanine 0.013 /s; evidence: experimental, PMID 22978571. Note: Kinetic parameters reported in [PMID 22978571] were obtained using a soluble truncated from of PBP6b assayed at pH 8.5
   enzyme: D-alanyl-D-alanine carboxypeptidase, encoded by dacA (b0632); Km L-alanyl-γ-D-glutamyl-L-lysyl-D-alanyl-D-alanine 1380 µM; kcat L-alanyl-γ-D-glutamyl-L-lysyl-D-alanyl-D-alanine 1041 /s; evidence: experimental, PMID 20015336. Note: Kinetic constants reported in [PMID 20015336] were obtained using a soluble, truncated species of PBP5
- H2O + a protein => 2 peptide + 2 H+ (EC 3.4.21.102; 3.4.21.102-RXN; location: periplasmic space (sensu Gram-negative Bacteria))
   enzyme: tail-specific protease, encoded by prc (b1830); inhibited by N-P-tosyl-L-phenylalanyl chloromethyl ketone, diisopropyl fluorophosphate, Zn2+, phenylmethanesulfonyl fluoride; evidence: experimental, PMID 2892828, 1856173. Note: The pH optimum shown is for casein as substrate. The Km for casein was 10.8 μM. Metal chelators did not inhibit the enzyme and divalent metal ions did not affect caseinolytic activity [PMID 2892828].
- a peptidyl-dipeptidase Dcp substrate + H2O => a peptide + a dipeptide (EC 3.4.15.5; 3.4.15.5-RXN; location: periplasmic space (sensu Gram-negative Bacteria))
   enzyme: peptidyl-dipeptidase, encoded by dcp (b1538); cofactors: Zn2+; activated by Zn2+, Ca2+, Co2+, Mg2+, Mn2+; inhibited by captopril, Ni2+, Zn2+, EDTA, Hg2+, o-phenanthroline, Cu2+; evidence: experimental, PMID 8226676. Note: Although Zn2+ inhibited recombinant enzyme purified from cell extracts [PMID 8226676], Zn2+ activated purified recombinant His6-tagged enzyme. The reason for the discrepancy is unknown.  The pH optimum for the E. coli K-12 enzyme is 7.5 [PMID 8226676], whereas the pH optimum for the E. coli B enzyme is 8.2 [PMID 4554640].
- Alkaline-Phosphatases + H2O => L-arginine + Alkaloine-Phosphatase-With-Cleaved-Arg (EC 3.4.11; RXN0-3261; location: periplasmic space (sensu Gram-negative Bacteria))
   enzyme: alkaline phosphatase aminopeptidase, encoded by iap (b2753); activated by Mg2+ (allosteric); evidence: experimental, PMID 385340
- a dipetide with aspartate at the N-terminal + H2O => L-aspartate + a standard α amino acid (EC 3.4.13.21; 3.4.13.21-RXN)
   enzyme: dipeptidase, encoded by pepE (b4021); evidence: experimental, PMID 9928148
- H2O + a type IV prepillin => a C-terminal [protein]-glycine + a cleaved type IV prepillin (EC 3.4.23.43; 3.4.23.43-RXN)
   enzyme: leader peptidase, encoded by gspO (b3335); evidence: experimental, PMID 8655552
- a tripeptide + H2O => a dipeptide + a standard α amino acid (EC 3.4.11.4; 3.4.11.4-RXN)
   enzyme: tripeptide aminopeptidase, encoded by pepT (b1127); evidence: experimental, PMID 764862, 356879, 4991642. Note: The apparent Km for methionylglycylglycine is 5.3 mM [PMID 356879].
- H2O + a protein => 2 peptide (EC 3.4.23.49; 3.4.21.87-RXN)
   enzyme: protease, encoded by ompT (b0565); evidence: experimental, PMID 10651827
- N-acetyl-muramoyl-(L-alanyl-γ-D-glutamyl-L-lysyl-D-alanyl-D-alanine) + H2O <=> N-acetyl-muramoyl-(L-alanyl-γ-D-glutamyl-L-lysyl-D-alanine) + D-alanine (EC 3.4.16.4; RXN-19256; location: periplasmic space (sensu Gram-negative Bacteria))
   enzyme: D-alanyl-D-alanine carboxypeptidase, encoded by dacC (b0839); Km N-acetyl-muramoyl-(L-alanyl-γ-D-glutamyl-L-lysyl-D-alanyl-D-alanine) 6500 µM; kcat N-acetyl-muramoyl-(L-alanyl-γ-D-glutamyl-L-lysyl-D-alanyl-D-alanine) 0.15 /s; evidence: experimental, PMID 19807181. Note: Kinetic constants reported in [PMID 19807181] are for a soluble truncated species of PBP6
- a mature peptidoglycan with D,D cross-links (meso-diaminopimelate containing) + H2O => a peptidoglycan internal segment with (L-alanyl-γ-D-glutamyl-meso-2,6-diaminopimeloyl-D-alanine) tetrapeptide + a mature peptidoglycan with (L-alanyl-γ-D-glutamyl-meso-2,6-diaminopimeloyl-D-alanine) tetrapeptide (EC 3.4; RXN0-3461; location: periplasmic space (sensu Gram-negative Bacteria))
   enzyme: peptidoglycan DD-endopeptidase, encoded by ampH (b0376); evidence: experimental, PMID 22001512. Note: Km for disaccharide tetra-tetrapeptide (D44): 134µM   Km for bis-disaccharide tetra-pentapeptide (D45): 102µM   Km for the 1 → 6 anhydro muramic acid containing drerivatives:   D44N: 31.6 µM   D45N: 28.7 µM
   enzyme: peptidoglycan DD-endopeptidase, encoded by mepH (b1655), mepS (b2175); evidence: experimental, PMID 23062283
   enzyme: peptidoglycan DD-endopeptidase, encoded by mepA (b2328); evidence: experimental, PMID 365181, 15292190, 1369491, 2187143, 6343788
   enzyme: murein DD-endopeptidase, encoded by pbpG (b2134); inhibited by sodium chloride, bolton and Hunter derivative of ampicillin, penicillin G, penem CGP31608; evidence: experimental, PMID 7925376
   enzyme: meso-diaminopimelic acid-D-alanyl endopeptidase, encoded by dacB (b3182); inhibited by cephalexin; evidence: experimental, PMID 2046551
   enzyme: peptidoglycan D,D-endopeptidase, encoded by mepM (b1856); evidence: experimental, PMID 23062283
- UDP-N-acetyl-α-D-muramoyl-L-alanyl-γ-D-glutamyl-meso-2,6-diaminopimeloyl-D-alanyl-D-alanine + H2O => UDP-N-acetylmuramoyl-L-alanyl-γ-D-glutamyl-meso-2,6-diaminopimeloyl-D-alanine + D-alanine (EC 3.4.17.8, 3.4.16.4; 3.4.17.8-RXN; location: periplasmic space (sensu Gram-negative Bacteria))
   enzyme: muramoyl pentapeptide carboxypeptidase, encoded by dacC (b0839); evidence: experimental, PMID 7002918, 6363404
   enzyme: muramoylpentapeptide carboxypeptidase, encoded by dacA (b0632); inhibited by penicillin G, ampicillin, 6-aminopenicillanate, Mg2+, p-chloromercuribenzoate, cephalosporin-C; Km UDP-N-acetyl-α-D-muramoyl-L-alanyl-γ-D-glutamyl-meso-2,6-diaminopimeloyl-D-alanyl-D-alanine 50 µM, UDP-N-acetyl-α-D-muramoyl-L-alanyl-γ-D-glutamyl-meso-2,6-diaminopimeloyl-D-alanyl-D-alanine 4200 µM; kcat UDP-N-acetyl-α-D-muramoyl-L-alanyl-γ-D-glutamyl-meso-2,6-diaminopimeloyl-D-alanyl-D-alanine 1.93 /s; evidence: experimental, PMID 7002918. Note: Kinetic constants reported in [PMID 20545860] were obtained using purified water soluble PBP5
- D-alanyl-D-alanine + H2O => 2 D-alanine (EC 3.4.13.22; 3.4.13.22-RXN)
   enzyme: D-alanyl-D-alanine dipeptidase, encoded by ddpX (b1488); evidence: experimental, PMID 9751644
- a protein + H2O => 2 peptide + 2 H+ (EC 3.4.24; RXN0-3221)
   enzyme: metalloprotease, encoded by loiP (b2936); evidence: experimental, PMID 22491786
- a protein + H2O => 2 peptide + 2 H+ (EC 3.4.24.55; 3.4.24.55-RXN)
   enzyme: protease, encoded by ptrA (b2821); evidence: experimental, PMID 374413, 15502359
- a peptide with an N-terminal Xaa-L-proline + H2O => a standard α amino acid + a peptide with an N-terminal L-proline + H+ (EC 3.4.11.9; 3.4.11.9-RXN)
   enzyme: proline aminopeptidase, encoded by pepP (b2908); cofactors: Mn2+; activated by Mn2+; evidence: experimental, PMID 2851590. Note: A pH optimum of 7.8 was found for the E. coli B enzyme using fluorogenic substrates [PMID 6749499], and 8.5 for the E. coli HB101 enzyme using proline-containing peptide substrates [PMID 2851590].
- an exoaminopeptidase substrate + H2O => a peptide + a standard α amino acid + 2 H+ (EC 3.4.11; RXN0-5051)
   enzyme: metalloaminopeptidase, encoded by ypdE (b2384); cofactors: Cu2+, Mn2+, Ni2+, Co2+; evidence: experimental, PMID 15901689
- H2O + TYPE-1-TRANSMEMBRANE-DOMAINS => cleaved type-1 transmembrane domains (EC 3.4.21.105; 3.4.21.105-RXN)
   enzyme: rhomboid protease, encoded by glpG (b3424); evidence: experimental, PMID 12225666, 15616571, 16216077, 15684070, 24315097
